Reaction: H(+) + 12alpha-hydroxy-3-oxo-5beta-cholan-24-oate + NADPH = NADP(+) + deoxycholate
Mass and charge balanced.
Compounds:
- H(+) (MNXM1; mnx:PROTON), H, charge 1, SMILES [H+]
- 12alpha-hydroxy-3-oxo-5beta-cholan-24-oate (MNXM29311; chebi:87734), C24H37O4, charge -1, SMILES C[C@H](CCC(=O)[O-])[C@H]1CC[C@H]2[C@@H]3CC[C@@H]4CC(=O)CC[C@]4(C)[C@H]3C[C@H](O)[C@]12C
- NADPH (MNXM738702; chebi:57783), C21H26N7O17P3, charge -4, SMILES NC(=O)C1=CN([C@@H]2O[C@H](COP(=O)([O-])OP(=O)([O-])OC[C@H]3O[C@@H](N4C=NC5=C4N=CN=C5N)[C@H](OP(=O)([O-])[O-])[C@@H]3O)[C@@H](O)[C@H]2O)C=CC1
- NADP(+) (MNXM5; chebi:58349), C21H25N7O17P3, charge -3, SMILES NC(=O)C1=CC=C[N+]([C@@H]2O[C@H](COP(=O)([O-])OP(=O)([O-])OC[C@H]3O[C@@H](N4C=NC5=C4N=CN=C5N)[C@H](OP(=O)([O-])[O-])[C@@H]3O)[C@@H](O)[C@H]2O)=C1
- deoxycholate (MNXM738432; chebi:23614), C24H39O4, charge -1, SMILES C[C@H](CCC(=O)[O-])[C@H]1CC[C@H]2[C@@H]3CC[C@@H]4C[C@H](O)CC[C@]4(C)[C@H]3C[C@H](O)[C@]12C

The same reaction in each source database:
- MetaCyc: deoxycholate + NADP+ => 3-dehydrodeoxycholate + NADPH + H+
- Rhea: deoxycholate + NADP(+) = 12alpha-hydroxy-3-oxo-5beta-cholan-24-oate + NADPH + H(+)
- ModelSEED: NADP + Deoxycholate = NADPH + H+ + 12alpha-hydroxy-3-oxo-5beta-cholan-24-oate

Names: 3alpha-hydroxycholanate dehydrogenase (NADP(+))
EC numbers: 1.1.1.392 (3alpha-hydroxycholanate dehydrogenase (NADP(+)))
Source identifiers: MetaCyc RXN-17386, Rhea 47480, ModelSEED rxn44816
MetaNetX MNXR120880
